A biochemical reaction

[Equation]
3,4-Dihydroxybenzoate + Oxygen + NADH + H+ <=> Benzene-1,2,4-triol + CO2 + NAD+ + H2O

[Compounds]
* H2O (C00001, H2O)
* NAD+ (C00003, C21H28N7O14P2)
* NADH (C00004, C21H29N7O14P2)
* Oxygen (C00007, O2)
* CO2 (C00011, CO2)
* H+ (C00080, H)
* 3,4-Dihydroxybenzoate (C00230, C7H6O4)
* Benzene-1,2,4-triol (C02814, C6H6O3)

[Substrate-product pairs]
* NAD+ / NADH (RC00001)
* 3,4-Dihydroxybenzoate / Benzene-1,2,4-triol (RC00115)

[Pathways]
* Benzoate degradation (map00362)
* Metabolic pathways (map01100)
* Microbial metabolism in diverse environments (map01120)

Name of this reaction: protocatechuate,NADH:oxygen oxidoreductase (1-hydroxylating, decarboxylating)
KEGG reaction R01629

[Enzymes]
* 4-hydroxybenzoate 1-hydroxylase (EC 1.14.13.64)
* (EC 1.13.11.-)

[Comment]
* NADPH (see R01630)

[Cross-references]
* RHEA: 30038

[References]
* Eppink MH et al. Purification and properties of 4-hydroxybenzoate 1-hydroxylase (decarboxylating), a novel flavin adenine dinucleotide-dependent monooxygenase from Candida parapsilosis CBS604. J Bacteriol 179:6680-7 (1997) PMID:9352916
